A lipid-related gene of Mus musculus (LIPID MAPS Proteome Database).

EC Number: 2.3.1.15
Catalytic Activity: Acyl-CoA + sn-glycerol 3-phosphate = CoA + 1- acyl-sn-glycerol 3-phosphate.
Function: Esterifies acyl-group from acyl-ACP to the sn-1 position of glycerol-3-phosphate, an essential step in glycerolipid biosynthesis. {ECO:0000250}.
Pathway: Phospholipid metabolism; CDP-diacylglycerol biosynthesis; CDP-diacylglycerol from sn-glycerol 3-phosphate: step 1/3.
Similarity: Belongs to the GPAT/DAPAT family. {ECO:0000305}.
Subcellular Location: Mitochondrion outer membrane {ECO:0000250}; Multi-pass membrane protein {ECO:0000250}.
Tissue Specificity: Highest levels in liver, intermediate levels in muscle and kidney, and lowest levels in lung and brain.
KEGG pathways: Glycerolipid metabolism; Glycerophospholipid metabolism
Reactome pathways: Activation of gene expression by SREBF (SREBP)
GO function: glycerol-3-phosphate O-acyltransferase activity (IDA)
GO process: acyl-CoA metabolic process (IMP); CDP-diacylglycerol biosynthetic process (IEA); defense response to virus (IMP); fatty acid homeostasis (IMP); fatty acid metabolic process (IMP); glycerophospholipid metabolic process (IMP); interleukin-2 secretion (IMP); negative regulation of activation-induced cell death of T cells (IMP); phospholipid homeostasis (IMP); positive regulation of activated T cell proliferation (IMP); positive regulation of multicellular organism growth (IMP); regulation of cytokine secretion (IMP); response to glucose (IMP); triglyceride biosynthetic process (IEA); triglyceride metabolic process (IMP)
GO component: integral component of membrane (IEA); mitochondrial inner membrane (IDA); mitochondrial outer membrane (IEA); mitochondrion (IDA); plasma membrane (IEA)
Domains: Glycerol-3-phosphate O-acyltransferase/Dihydroxyacetone phosphate acyltransferase; Glycerol-3-phosphate acyltransferase, PlsB; Phospholipid/glycerol acyltransferase

The entry described above is Gpam, glycerol-3-phosphate acyltransferase, mitochondrial (Mus musculus).